Monounsaturated fatty acyl-CoAs

SwissLipids class SLM:000390051.
Abbreviation: MUFA-CoA
Parent class: Fatty acyl-CoAs
Formula: C22H31N7O17P3SR
SMILES: CC(C)(COP([O-])(=O)OP([O-])(=O)OC[C@H]1O[C@H]([C@H](O)[C@@H]1OP([O-])([O-])=O)n1cnc2c(N)ncnc12)[C@@H](O)C(=O)NCCC(=O)NCCSC([*])=O
ChEBI: CHEBI:77331
Lipid structures in the class: 26